Organism: Bacillus subtilis 168
Source: SubtiWiki

Genes in order:
1. rpoE (BSU_37160): RNA polymerase delta subunit
2. pyrG (BSU_37150): CTP synthase (NH3, glutamine)

Repressed by: fadR
Sigma factor: sigA

Operon: rpoE to pyrG operon
